Organism: Homo sapiens
Source: OmniPath curated transcription factor targets

Targets, with the resources that list them (1):
- SLC7A1 (solute carrier family 7 member 1): CollecTRI, TRRUST; PMID 17056252

Transcription factor: NRIP1 (nuclear receptor interacting protein 1)
